TWIK-related spinal cord K+ channel (TRESK)

Organism: Homo sapiens
Source: Reactome R-HSA-1299344; GO: potassium ion transmembrane transport (GO:0071805)

Part of: Tandem pore domain potassium channels

TRESK subfamily of tandem domain K+ channels has one only member. TRESK is regulated by Ca/calmodulin dependent protein phosphatase, calcineurin.
References, PMID: 20215114

Steps:

Step 1. Activation of TRESK
TRESK is expressed in spinal cord and brain and is involved in K+ efflux. TRESK activation may be mediated by calcineurin.
K+ [cytosol] → K+ [extracellular region]
Catalysed by: TRESK homodimer [plasma membrane], potassium channel activity
Where:
  TRESK homodimer = complex of 2 KCNK18
References, PMID: 20871611

Participating genes (1): KCNK18